Automatic matches of the figure's words to Homo sapiens gene names (unchecked): SYP, ATP2B4, SYNJ1, PCLO, SV2A, ATP2B3, ATP2A2, DNM1, BSN, GRIN1, ATP2B1, SPTAN1, DPYSL2, ANK2
Automatic matches of the figure's words to Mus musculus gene names (unchecked): Syp, Atp2b4, Synj1, Pclo, Sv2a, Atp2b3, Atp2a2, Dnm1, Bsn, Grin1, Atp2b1, Atp1a1, Sptan1, Atp1a3, Dpysl2, Atp1a2, Ank2, Atp1a4, Ltp

Caption: (A) Modified diagram of protein interactions identified using Ingenuity pathway analysis (IPA). Analysis was performed on significantly changed non-synaptic/S2 proteins by AIE (see ). Color represent if the protein was increased (red) by AIE or decreased (green) by AIE. Specific signaling pathways were also identified with their protein connections: (B) Axon Guidance, (C) Clathrin-mediated Endocytosis, (D) LTP Signaling, and (E) Calcium Signaling.
Paper: Changes in the Adult GluN2B Associated Proteome following Adolescent Intermittent Ethanol Exposure. H. Scott Swartzwelder, et al. PLoS One. 2016;11(5):e0155951. PMC4877005, F3
Pathway figure: Changes in the Adult GluN2B Associated Proteome following Adolescent Intermittent Ethanol Exposure
